Organism: Escherichia coli K-12 MG1655
General function: SOS response

Gene Ontology
Function: cellular response to DNA damage stimulus; SOS response

Protein: DNA-damage-inducible protein D (dinD, b3645, UniProt P23840)